# futalosine ribohydrolase
KEGG reaction R08587

Equation:
Futalosine + H2O <=> Dehypoxanthine futalosine + Hypoxanthine

Compounds:
* H2O (C00001, H2O)
* Hypoxanthine (C00262, C5H4N4O)
* Futalosine (C16999, C19H18N4O7)
* Dehypoxanthine futalosine (C17010, C14H16O7)

Substrate-product pairs:
* Hypoxanthine / Futalosine (RC00063)
* Futalosine / Dehypoxanthine futalosine (RC00318)

Pathways:
* Ubiquinone and other terpenoid-quinone biosynthesis (map00130)
* Metabolic pathways (map01100)
* Biosynthesis of secondary metabolites (map01110)
* Biosynthesis of cofactors (map01240)

Modules:
* Menaquinone biosynthesis, futalosine pathway (M00930)

Enzymes:
* futalosine hydrolase (EC 3.2.2.26)

Orthologs:
* futalosine hydrolase (mqnB, K11783)
